Angiogenesis-related functions of the Wnt/Beta-catenin signaling pathway in colorectal cancer (CRC)
Angiogenesis-Related Functions of Wnt Signaling in Colorectal Carcinogenesis. Aldona Kasprzak. Cancers (Basel). 2020 Dec;12(12):3601. PMC7761462, F1

Angiogenesis-related functions of the Wnt/β-catenin signaling pathway in colorectal cancer (CRC). Schematic overview of the main components of the canonical and non-canonical Wnt signaling overexpressed (↑) in the main cells of the tumor (i.e., CRC cells, CRC stem cells, and cancer-associated fibroblasts (CAFs)). Various extracellular factors (e.g., Wnts) and cytoplasmic proteins (e.g., β-catenin) secreted by these cells play a stimulating (arrows) or regulating (dotted lines) role in angiogenesis. There are several other pro-angiogenic factors (e.g., VEGF, IL-6, Norrin) that interact with the Wnt pathway components to enhance angiogenesis in CRC. CRC stem cells can directly transdifferentiate into tumor endothelial cell (TECs) to form vascular-tube structures (vasculogenic mimicry). In the sprouting angiogenesis and vasculogenic mimicry, Wnt pathway-related mechanisms are well described. In turn, the role of Wnt signaling in mosaic vessel formation in CRC is poorly understood (for details see text). Abbreviations: APC—Adenomatous Polyposis Coli gene; CTNNB1—catenin β1 (β-catenin) gene; DKK—Dickkopf-related Protein; ECs—Endothelial Cells; Fzd4,8—Frizzleds 4,8 proteins; G-CSF—Granulocyte Colony-stimulating Factor; HIF-1α—Hypoxia-inducible Factor 1 α; IL-6—Interleukin 6; LRP5—Low-density Lipoprotein-related Protein 5; PGF—Placental Growth Factor; TGM2—Tissue Transglutaminase 2; VE-cadherin—Vascular Endothelial cadherin; VEGF (R)—Vascular Endothelial Growth Factor (Receptor).

Text mining of the figure suggests these Homo sapiens genes: APC, HIF1A, CTNNB1, LRP5, TGM2, PGF, CDH5
Text mining of the figure suggests these Mus musculus genes: Apc, Hif1a, Ctnnb1, Lrp5, Tgm2, Pgf, Wnt2, Wnt3a, Wnt4, Cdh5
